# Helicobacter heilmannii infection
KEGG disease H01332
Category: Bacterial infectious disease

Helicobacter heilmannii (H. heilmannii) infection is a relatively rare causative agent of gastroduodenal diseases in children. H. heilmannii frequently colonizes gastric mucosa of animals, mainly cats and dogs, from where it can be transmitted to humans. Generally, H. heilmannii infection is associated with mild gastritis. However, association with duodenal ulcer, acute gastric mucosal lesion, and gastric carcinoma have been observed. Also, a close association with low-grade primary gastric mucosa-associated lymphoid tissue (MALT) lymphoma has been described both in humans and in experimental animals.

[Pathogens]
- Helicobacter heilmannii

[Classification]
- Genome-based classification of infectious diseases > Bacterial infections > Infections caused by epsilon proteobacteria

[Cross-references]
- MeSH: D016481

[References]
- Okiyama Y et al. Helicobacter heilmannii infection: clinical, endoscopic and histopathological features in Japanese patients. Pathol Int 55:398-404 (2005) doi:10.1111/j.1440-1827.2005.01844.x
- Iwanczak B et al. The clinical aspects of Helicobacter heilmannii infection in children with dyspeptic symptoms. J Physiol Pharmacol 63:133-6 (2012)
